Mir376a (MGI:MGI:3619377)
Organism: Mus musculus
Type: Gene Ontology causal activity model

Annotated activities:
- Mir376a acts causally upstream of or within olfactory bulb interneuron differentiation [direct assay: PMID 25937343]
- Mir376a acts causally upstream of or within cellular response to leukemia inhibitory factor [expression pattern: PMID 20439489]
- Mir376a acts causally upstream of or within interneuron axon guidance [direct assay: PMID 25937343]
- Mir376a acts causally upstream of or within cellular response to mechanical stimulus [direct assay: PMID 25959411]
- Mir376a acts causally upstream of or within cellular response to phenylalanine [expression pattern: PMID 26822703]